EC 1.1.1.23: histidinol dehydrogenase (BRENDA) (part 3 of 3)
Reaction: L-histidinol + 2 NAD+ + H2O = L-histidine + 2 NADH + 3 H+

Function:
- MtHisD is a bifunctional four-electron dehydrogenase enzyme that catalyzes two subsequent reactions, the oxidation of L-Hol and the reduction of two NAD+ molecules,23 with the formation of two intermediaries, L-histidinaldehyde and L-histidindiol. L-histidinaldehyde is very unstable at neutral pH when not bound to HisD; Mycobacterium tuberculosis [Lunardi 2016]
- molecular homology model building, overview. His336 plays a critical role in both catalysis and L-Hol binding to MtHisD, Tyr129, Tyr223 and His335 residues make contacts with the substrates in the MtHisD enzyme active site, three-dimensional model analysis, overview; Mycobacterium tuberculosis [Nunes 2011]
- residues Glu326 and His327 are directly involved in catalysis, the first participating in acid-base catalysis and the second activating a water molecule, active site structure, overview; Brucella suis bv. 1 [D'Ambrosio 2014]
- two identical active sites, one in each subunit of the dimer; Brucella sp., Geotrichum candidum, Burkholderia pseudomallei, Brucella suis [Koehler 2017]
- two identical active sites, one in each subunit of the dimer, molecular homology modeling; Mycobacterium tuberculosis [Koehler 2017]
- two identical active sites, one in each subunit of the dimer, residues His261 and His326 are involved in proton transfers during catalysis; Salmonella enterica subsp. enterica serovar Typhimurium [Koehler 2017]
- two identical active sites, one in each subunit of the dimer. The dimer layout resulting in an active site displays a domain swapping between the monomers and allows a complete mapping of the Zn2+ and substrate binding by the involved residues; Escherichia coli [Koehler 2017]
- two identical active sites, one in each subunit of the dimer. Two histidine residues are critical for the activity, both amino acids are zinc ligands; Brassica oleracea [Koehler 2017]
- malfunction (a Tn5-mutant affected in hisD is strongly impaired in intramacrophagic replication); Brucella suis [Koehler 2017]
- malfunction (enzyme inhibition leads to inhibition of intracellular bacterial growth in macrophage infection of the facultative intracellular pathogen); Brucella suis [Abdo 2011]
- malfunction (growth of a hisD mutant auxotrophic for His is restrcted in human THP-1 macrophage-like cells); Mycobacterium tuberculosis [Koehler 2017]
- metabolism (L-histidinol dehydrogenase (HDH, EC 1.1.1.23) is a 4-electron oxidoreductase involved in the last two steps of L-histidine biosynthesis); Brucella sp., Escherichia coli, Geotrichum candidum, Salmonella enterica subsp. enterica serovar Typhimurium, Burkholderia pseudomallei, Brassica oleracea [Koehler 2017]
- metabolism (L-histidinol dehydrogenase (HDH, EC 1.1.1.23) is a 4-electron oxidoreductase involved in the last two steps of L-histidine biosynthesis. In the pathogen's bacterial biosynthesis of His is crucial for intracellular growth, the vacuole-borne pathogens have no access to this amino acid produced by the host cell); Mycobacterium tuberculosis, Brucella suis [Koehler 2017]
- metabolism (histidinol dehydrogenase mediates the final step in the histidine biosynthetic pathway); Geotrichum candidum [Pahwa 2010]
- metabolism (reaction mechanism: a proton is withdrawn from the histidinol O atom by Nepsilon of His368 (Base 1) that becomes double-protonated, and one hydride is abstracted by the first NAD+ molecule, and histidinaldehyde is formed. The used NADH dissociates and is replaced by the second NAD+ molecule. A water molecule is activated by Glu367 (Base 2) and performs a nucleophilic attack on the reactive carbon, forming a new C-O bond. Simultaneously, the histidinaldehyde oxygen withdraws the proton back from Nepsilon of His368, resulting in the formation of a gem-diol histidinaldehyde hydrate. In the next step, His368 abstracts a proton from one of the hydroxyl groups of histidinaldehyde hydrate, whereas the second NAD+ removes hydride from the reactive carbon, producing His); Medicago truncatula [Ruszkowski 2017]
- metabolism (the enzyme catalyzes the last step in histidine biosynthesis); Brucella suis [Abdo 2011]
- metabolism (the enzyme is involved in the histidine biosynthesis pathway catalyzing catalyzes the last two steps in the histidine biosynthesis pathway, namely the sequential NAD+-dependent oxidations of L-histidinol to L-histidinaldehyde and subsequently to L-histidine); Brucella suis bv. 1 [D'Ambrosio 2014]
- physiological function (role of the crucial enzyme in intracellular bacteria, overview. The enzyme acts as a HDH as a virulence factor in pathogenic bacteria with intramacrophagic development); Brucella sp., Escherichia coli, Geotrichum candidum, Mycobacterium tuberculosis, Salmonella enterica subsp. enterica serovar Typhimurium, Burkholderia pseudomallei [Koehler 2017]
- physiological function (role of the crucial enzyme in intracellular bacteria, overview. The enzyme acts as a HDH as a virulence factor in pathogenic bacteria with intramacrophagic development. The enzyme is essential for infection of the host cell); Brucella suis [Koehler 2017]
- physiological function (the enzyme is essential for Mycobacterium tuberculosis survival in vitro); Mycobacterium tuberculosis [Lunardi 2016]
- physiological function (the enzyme is essential for intramacrophagic replication); Brucella suis [Abdo 2011]

Localisation:
- chloroplast; Brassica oleracea, Medicago truncatula [Koehler 2017, Ruszkowski 2017]
- chloroplast (encoded as proenzyme with amino terminal extension with composition of chloroplast transit peptides); Brassica oleracea [Nagai 1991a]
- chloroplast (enzyme contains chloroplast transit peptide sequence); Brassica oleracea [Nagai 1993]
- soluble; Mycobacterium tuberculosis [Nunes 2011]

Source tissue:
- activity in the organs in descending order: liver, kidney, pancreas, spleen, skeletal muscle, small intestine; Bos taurus [Wadud 2002]
- germ; Triticum aestivum [Nagai 1991b]
- kidney; Bos taurus [Wadud 2002]
- liver (highest activity); Bos taurus [Wadud 2002]
- pancreas; Bos taurus [Wadud 2002]
- skeletal muscle (low activity); Bos taurus [Wadud 2002]
- small intestine (very low activity); Bos taurus [Wadud 2002]
- spleen (low activity); Bos taurus [Wadud 2002]

Variants:
- site-directed mutagenesis of hisD, resulting in the replacement of the five His-residues with asparagine or glutamine, causes an important decrease in kcat for His261 and His326; Salmonella enterica subsp. enterica serovar Typhimurium [Koehler 2017]
- C112A (conserved Cys-112 is not involved in catalysis, Cys-112 corresponds to Cys-116 in Salmonella typhimurium); Brassica oleracea [Nagai 1993]
- C366S (mutant enzyme crystal structure analysis); Brucella suis bv. 1 [D'Ambrosio 2014]
- C366S (site-directed mutagenesis); Mycobacterium tuberculosis [Koehler 2017]
- H261N (mutation causes complete loss of Zn and activity); Salmonella enterica subsp. enterica serovar Typhimurium [Nagai 1994]

Subunits:
- Geotrichum candidum HIS4 protein has HIS4A, HIS4B, and HIS4C subregions; Geotrichum candidum [Pahwa 2010]
- native HDH forms a dimer of identical or nearly identical subunits; Salmonella enterica subsp. enterica serovar Typhimurium [Koehler 2017]
- native HDH forms a dimer of identical or nearly identical subunits, it contains an incomplete Rossmann-fold in two domains of the protein. Crystal structure comparison with the enzyme from Brucella suis; Escherichia coli [Koehler 2017]
- quaternary structure of enzyme BsHDH, overview; Brucella suis bv. 1 [D'Ambrosio 2014]
- three-dimensional model analysis, overview; Mycobacterium tuberculosis [Nunes 2011]
- dimer (2 * 45378, sequence calculation, 2 * 45348, recombinant enzyme, mass spectrometry); Mycobacterium tuberculosis [Nunes 2011]
- dimer (dynamic light scattering); Escherichia coli [Barbosa 2002]
- homodimer; Brucella suis bv. 1 [D'Ambrosio 2014]
- homodimer (2 * 46000-47000, SDS-PAGE); Salmonella enterica subsp. enterica serovar Typhimurium [Koehler 2017]
- homodimer (2 * 47000); Brucella sp., Geotrichum candidum, Mycobacterium tuberculosis, Burkholderia pseudomallei, Brassica oleracea [Koehler 2017]
- homodimer (2 * 49000, recombinant enzyme, SDS-PAGE); Brucella suis [Koehler 2017]
- homodimer (2 * 52000, SDS-PAGE); Escherichia coli [Koehler 2017]
- homodimer (alpha,alpha, 2 * 43000, SDS-PAGE); Salmonella enterica subsp. enterica serovar Typhimurium [Burger 1979]
- homodimer (alpha,alpha, 2 * 52000, SDS-PAGE); Brassica oleracea, Escherichia coli [Nagai 1992, Nagai 1991b, Andorn 1982]
- homodimer (structure modelling, overview); Geotrichum candidum [Pahwa 2010]
- homodimer (the monomers, subunits A and B, possess four globular domains. The two active sites are located at the boundary of the homodimer interface. Domains 1, 2, and 4 are related to L-histidinol and Zn2+ binding, and domain 1 to NAD+ molecule binding); Mycobacterium tuberculosis [Lunardi 2016]

Molecular weight:
- 100000 Da (recombinant enzyme expressed in SF9 cells, native PAGE); Brassica oleracea [Nagai 1992]
- 101800 Da (gel filtration, recombinant enzyme); Mycobacterium tuberculosis [Nunes 2011]
- 103000 Da (gel filtration); Brassica oleracea [Nagai 1991b]
- 29000 Da (sedimentation equilibrium); Bacillus subtilis, Geobacillus stearothermophilus, [Bacillus] caldolyticus, Sporosarcina psychrophila [Lindsay 1977]
- 43000 Da (alpha,alpha, 2 * 43000, SDS-PAGE); Salmonella enterica subsp. enterica serovar Typhimurium [Burger 1979]
- 45348 Da (2 * 45378, sequence calculation, 2 * 45348, recombinant enzyme, mass spectrometry); Mycobacterium tuberculosis [Nunes 2011]
- 45378 Da (2 * 45378, sequence calculation, 2 * 45348, recombinant enzyme, mass spectrometry); Mycobacterium tuberculosis [Nunes 2011]
- 47000 Da (2 * 47000); Brucella sp., Geotrichum candidum, Mycobacterium tuberculosis, Burkholderia pseudomallei, Brassica oleracea [Koehler 2017]
- 49000 Da; Brucella suis [Koehler 2017]
- 52000 Da (2 * 52000, SDS-PAGE); Escherichia coli [Koehler 2017]
- 52000 Da (alpha,alpha, 2 * 52000, SDS-PAGE); Brassica oleracea, Escherichia coli [Nagai 1992, Nagai 1991b, Andorn 1982]
- 82000 Da (gel filtration); Salmonella enterica subsp. enterica serovar Typhimurium [Burger 1979]
- 90000 Da (about, gel filtration); Salmonella enterica subsp. enterica serovar Typhimurium [Koehler 2017]
- 91000 Da (gel filtration); Escherichia coli [Andorn 1982]

pH optimum:
- the activity of the enzyme in different tissues is differently regulated with respect to the pH value, overview; Bos taurus [Wadud 2002]
- 7.2 (assay at); Mycobacterium tuberculosis [Nunes 2011]
- 7.2-9 (assay at); Mycobacterium tuberculosis [Lunardi 2016]
- 8.6 (crude extracts); Escherichia coli [Adams 1954]
- 8.7 (partly purified enzyme); Paenarthrobacter histidinolovorans [Adams 1954]
- 9.2; Salmonella enterica subsp. enterica serovar Typhimurium [Loper 1965]
- 9.2 (assay at); Brucella sp. [Turtaut 2011]
- 9.2 (purified from cabbage heads); Brassica oleracea [Nagai 1991b]
- 9.2 (recombinant enzyme); Brassica oleracea [Nagai 1992]
- 9.5; Escherichia coli, Salmonella enterica subsp. enterica serovar Typhimurium [Andorn 1982, Koehler 2017]
- 9.6; Bacillus subtilis, Geobacillus stearothermophilus, [Bacillus] caldolyticus, Sporosarcina psychrophila [Lindsay 1977]

pH range:
- pH profile, overview; Mycobacterium tuberculosis [Nunes 2011]
- 8-12; Bos taurus [Wadud 2002]

Temperature optimum:
- 15-40 °C (assay at); Mycobacterium tuberculosis [Lunardi 2016]
- 25 °C; Sporosarcina psychrophila [Lindsay 1977]
- 25 °C (assay at); Mycobacterium tuberculosis [Nunes 2011]
- 30 °C (assay at); Brucella sp. [Turtaut 2011]
- 37 °C (assay at); Bos taurus [Wadud 2002]
- 41 °C; Bacillus subtilis [Lindsay 1977]
- 74 °C; Geobacillus stearothermophilus [Lindsay 1977]
- 87 °C; [Bacillus] caldolyticus [Lindsay 1977]
- 92 °C; Bacillus subtilis [Lindsay 1977]

pH stability:
- 9.2-10 (rapid loss of activity above pH 10); Brassica oleracea [Nagai 1991b]

Thermal stability:
- 65 °C (almost no loss of activity after 5 min at pH 7.5, histidinol, 2 mM and MnCl2, 1 mM, protect enzyme from heat inactivation); Escherichia coli [Andorn 1982]
- 70 °C (50% activity lost after 2 min); Salmonella enterica subsp. enterica serovar Typhimurium [Loper 1965]

Storage:
- 0°C, 0.05 M Tris-maleate, pH 6.5, 0.1 mM MnCl2, 3 months, 45%; Salmonella enterica subsp. enterica serovar Typhimurium [Loper 1965]
- 4°C, 1 week, 10%; Brassica oleracea [Nagai 1991b]
- 4°C, 20% glycerol, 1 week, 0%; Brassica oleracea [Nagai 1991b]

Crystal structure:
- 1.6-2.0 mM ammonium sulfate solution at 4°C, pH 6.5, space group C2, monoclinic; Salmonella enterica subsp. enterica serovar Typhimurium [Yang 1973]
- 15.4 mg/ml purified recombinant detagged enzyme alone or complexed with L-histidinol, L-histamine, or L-histidine or Zn2+ and NAD+, in 20 mM Tris-HCl, pH 7.5, 0.2 M NaCl, 5 mM DTT, 1 mM ligand, hanging drop vapour diffusion method, 18°C, 0.002 ml protein solution with 0.004 ml reservoir solution, containing 20% w/v PEG 3350, 7% v/v glycerol, 0.1 M imidazole-malic acid, pH 5.5, 0.2 M ammonium sulfate, 2 weeks, macroseeding for larger crystals, transfer to sodium acetate, pH 5.5, to eliminate the inhibiting imidazole, X-ray diffraction structure determination and analysis at 2.2 A resolution, modelling; Escherichia coli [Barbosa 2002]
- crystal structure determination of HDH in its native state and with several substrates and Zn2+. the NAD+ molecule is crystallized with L-histidinol into the active site. In the apo structure, the Zn2+ coordination is tetrahedral, while it is octahedral in the inhibitor/enzyme complex; Escherichia coli [Koehler 2017]
- only a C366S mutant allows crystallization to proceed, probably forbidding oxidation/reduction of the native enzyme at this position, molecular replacement using the structure of the Escherichia coli enzyme. In the apo structure, the Zn2+ coordination is tetrahedral, while it is octahedral in the inhibitor/enzyme complex; Mycobacterium tuberculosis [Koehler 2017]
- purified recombinant detagged enzyme mutant C366S, in apoform or bound to inhibitor (3S)-3-amino-1-[4-(benzyloxy)phenyl]-4-(1H-imidazol-4-yl)butan-2-one, hanging drop vapor diffusion method, protein solution containing 50 mM Tris-HCl, 150 mM NaCl, and 1 mM DTT, as well as 1 mM ZnCl2 and 20 mM inhibitor 1, is mixed with reservoir solution containing 25% PEG 3350, 0.1 M HEPES pH 8, 0.25 M NaCl, 20°C, equilibration against 1 ml of reservoir solution, method optimzation, X-ray diffraction structure determination and analysis at 1.90 A resolution, molecular replacement and modelling; Brucella suis bv. 1 [D'Ambrosio 2014]
- structures in complex with imidazole, histidinol, and His with NAD+; Medicago truncatula [Ruszkowski 2017]

Cloning:
- expressed in Spodoptera frugiperda, SF9 cells; Brassica oleracea, Salmonella enterica subsp. enterica serovar Typhimurium [Kheirolomoom 1994, Nagai 1994, Nagai 1993, Nagai 1992]
- expression in Escherichia coli; Brucella suis [Abdo 2008]
- gene hisD, expression as glutathione S-transferase fusion protein with a thrombin cleavage site between tag and enzyme; Escherichia coli [Barbosa 2002]
- gene hisD, overexpression in Escherichia coli strain BL21(DE3); Mycobacterium tuberculosis [Nunes 2011]
- gene hisD, overexpression of His-tagged HDH in Escherichia coli; Brucella suis [Koehler 2017]
- gene hisD, recombinant overexpression; Mycobacterium tuberculosis [Koehler 2017]
- recombinant expression of GST-tagged wild-type and mutant enzymes in Escherichia coli strain BL21(DE3)pLysS, recombinant expressiom of His6-tagged enzyme in Escherichia coli strain BL21(DE3)pLysS; Brucella suis bv. 1 [D'Ambrosio 2014]
- recombinant expression of the His6-tagged enzyme in Escherichia coli strain BL21(DE3); Brucella sp. [Turtaut 2011]

Purification:
- 55°C, 40% ammonium sulfate, Sephadex G-50, DEAE-cellulose, crystallization; Salmonella enterica subsp. enterica serovar Typhimurium, Escherichia coli [Bitar 1977]
- 60°C, pH 5 treatment, ammonium sulfate precipitation, gel filtration, DEAE-cellulose, gel filtration; Escherichia coli [Andorn 1982]
- ammonium sulfate precipitation, DEAE-chromatography, L-histidinol-Sepharose 4B affinity chromatography; Brassica oleracea [Nagai 1991b]
- ammonium sulfate precipitation, heating, affinity chromatography, preparative gel; Geobacillus stearothermophilus [Lindsay 1977]
- enzyme expressed in SF9 cells, cell homogenate, Mono Q FPLC; Brassica oleracea [Nagai 1992]
- heating, pH 4.8, ammonium sulfate, DEAE-cellulose; Salmonella enterica subsp. enterica serovar Typhimurium [Loper 1965]
- recombinant enzyme by anion exchange chromatography and gel filtration; Mycobacterium tuberculosis [Koehler 2017]
- recombinant enzyme from Escherichia coli strain BL21(DE3) 40fold to homogeneity by anion exchange chromatography, ultrafiltration, gel filtration, and another step of anion exchange chromatography; Mycobacterium tuberculosis [Nunes 2011]
- recombinant enzyme fusion protein; Escherichia coli [Barbosa 2002]
- recombinant GST-tagged wild-type and mutant enzymes from Escherichia coli strain BL21(DE3)pLysS by glutathione affinity chromatography, tag cleavage, and gel filtration, and recombinant His-tagged enzyme from Escherichia coli strain BL21(DE3)pLysS by nickel affinity chromatography and gel filtration; Brucella suis bv. 1 [D'Ambrosio 2014]
- recombinant His6-tagged enzyme from Escherichia coli strain BL21(DE3) by cobalt affinity chromatography; Brucella sp. [Turtaut 2011]
- recombinant protein; Brucella suis [Abdo 2008]

Application:
- drug development (L-histidinol dehydrogenase from Brucella suis is an enzyme involved in the histidine biosynthesis pathway which is absent in mammals, thus representing a very interesting target for the development of anti-Brucella agents); Brucella suis bv. 1 [D'Ambrosio 2014]
- drug development (histidinol dehydrogenase is a suitable target for not only for Geotrichum candidum but also for related species, wherby compounds identified can serve as a valuable lead for development of novel non-classical antifungal therapy, notably against strain like Candida rapidly becoming resistant to conventional therapy); Geotrichum candidum [Pahwa 2008]
- drug development (histidinol dehydrogenase is a target for the development of antimicrobial agents); Brucella sp., Geotrichum candidum, Salmonella enterica subsp. enterica serovar Typhimurium, Burkholderia pseudomallei, Brucella suis, Brassica oleracea [Koehler 2017]
- drug development (histidinol dehydrogenase is a target for the development of antimicrobial agents, overview); Escherichia coli, Mycobacterium tuberculosis [Koehler 2017]

Names used:
- 11412251; Medicago truncatula [Ruszkowski 2017]
- BN980_GECA03s06082g; Geotrichum candidum [Koehler 2017]
- BsHDH; Brucella suis bv. 1 [D'Ambrosio 2014]
- GcHDH; Geotrichum candidum [Pahwa 2010]
- HDH; Geotrichum candidum, Brucella sp., Brucella suis, Mycobacterium tuberculosis, Escherichia coli, Salmonella enterica subsp. enterica serovar Typhimurium, Burkholderia pseudomallei, Brassica oleracea [Pahwa 2008, Turtaut 2011, Abdo 2011, Turtaut 2014, Lunardi 2016, Koehler 2017]
- HIS4 protein; Geotrichum candidum [Pahwa 2010]
- HisD; Escherichia coli, Mycobacterium tuberculosis, Brucella sp., Geotrichum candidum, Salmonella enterica subsp. enterica serovar Typhimurium, Burkholderia pseudomallei, Brucella suis, Brassica oleracea [Barbosa 2002, Nunes 2011, Lunardi 2016, Koehler 2017]
- histidinol dehydrogenase; Mycobacterium tuberculosis [Nunes 2011]
- HLDase; Bos taurus [Wadud 2002]
- L-histidinol dehydrogenase; Brucella suis bv. 1 [D'Ambrosio 2014]

KM (mM):
- 0.014 L-histidinol; Salmonella enterica subsp. enterica serovar Typhimurium [Feingold 1981]
- 0.7 NAD+; Salmonella enterica subsp. enterica serovar Typhimurium [Feingold 1981]

References:
[Kheirolomoom 1994] Kheirolomoom, A.; Mano, J.; Nagai, A.; Ogawa, A.; Iwasaki, G.; Ohta, D.; Arch. Biochem. Biophys. 312, 493-500 (1994) Steady-state kinetics of cabbage histidinol dehydrogenase
[Nagai 1994] Nagai, A.; Ohta, D. Histidinol dehydrogenase loses its catalytic function through the mutation of His261-Asn due to its inability to ligate the essential Zn (1994), J. Biochem., 115, 22-25.
[Nagai 1993] Nagai, A.; Kheirolomoom, A.; Ohta, D. Site-directed mutagenesis shows that the conserved cysteine residues of histidinol dehydrogensae are not essential for catalysis (1993), J. Biochem., 114, 856-861.
[Nagai 1992] Nagai, A.; Suzuku, K.; Ward, E.; Moyer, M.; Hashimoto, M.; Mano, J.; Ohta, D.; Scheidegger, A.; Arch. Biochem. Biophys. 295, 235-239 (1992) Overexpression of plant histidinol dehydrogenase using baculovirus expression vector system
[Nagai 1991a] Nagai, A.; Ward, E.; Beck, J.; Tada, S.; Chang, J.; Scheidegger, A. Structural and functional conservation of histidinol dehydrogenase between plants and microbes (1991), Proc. Natl. Acad. Sci. USA, 88, 4133-4137.
[Nagai 1991b] Nagai, A.; Scheidegger, A. Purification and characterization of histidinol dehydrogenase from cabbage (1991), Arch. Biochem. Biophys., 284, 127-132.
[Andorn 1982] Andorn, N.; Aronovitch, J. Purification and properties of histidinol dehydrogenase from Escherichia coli B (1982), J. Gen. Microbiol., 128, 579-584.
[Feingold 1981] Feingold, D.S.; Franzen, J.S. Pyridine nucleotide-linked four-electron transfer dehydrogenases (1981), Trends Biochem. Sci., 6, 103-105.
[Burger 1979] Burger, E.; G๖risch, H.; Lingens, The catalytically active form of histidinol dehydrogenase from Salmonella typhimurium (1979), Biochem. J., 181, 771-774.
[Bitar 1977] Bitar, K.G.; Firca, J.R.; Loper, J.C. Histidinol dehydrogenase from salmonella typhimurium and escherichia coli. Purification, some characteristics and the amino acid sequence around a reactive thiol group (1977), Biochim. Biophys. Acta, 493, 429-440.
[Lindsay 1977] Lindsay, J.A.; Creaser, E.H. Purification and properties of histidinol dehydrogenases from psychrophilic, mesophilic and thermophilic bacilli (1977), Biochem. J., 165, 247-253.
[Yang 1973] Yang, H.J.; Lee, B.; Haslam, J.L. Studies on histidinol dehydrogenase preliminary crystallographic data (1973), J. Mol. Biol., 81, 517-519.
[Loper 1965] Loper, J.C.; Adams, E.; J. Biol. Chem. 240, 788-795 (1965) Purification and properties of histidinol dehydrogenase from Salmonella typhimurium
[Adams 1954] Adams, E. The enzymatic synthesis of histidine from histidinol (1954), J. Biol. Chem., 209, 829-846.
[Wadud 2002] Wadud, S.; Or-Rashid, M.M.; Onodera, R. Method for determination of histidine in tissues by isocratic high-performance liquid chromatography and its application to the measurement of histidinol dehydrogenase activity in six cattle organs (2002), J. Chromatogr. B, 767, 369-374.
[Barbosa 2002] Barbosa, J.A.; Sivaraman, J.; Li, Y.; Larocque, R.; Matte, A.; Schrag, J.D.; Cygler, M.; Proc. Natl. Acad. Sci. USA 99, 1859-1864 (2002) Mechanism of action and NAD+-binding mode revealed by the crystal structure of L-histidinol dehydrogenase
[Abdo 2008] Abdo, M.R.; Joseph, P.; Boigegrain, R.A.; Montero, J.L.; Kohler, S.; Winum, J.Y. Brucella suis histidinol dehydrogenase: Synthesis and inhibition studies of substituted N-L-histidinylphenylsulfonyl hydrazide (2008), J. Enzyme Inhib. Med. Chem., 23, 357-361.
[Pahwa 2008] Pahwa, S.; Chavan, A.G.; Jain, R.; Roy, N. Target-specific anti-fungal discovery by targeting Geotrichum candidum histidinol dehydrogenase: a hybrid approach (2008), Chem. Biol. Drug Des., 72, 229-234.
[Pahwa 2010] Pahwa, S.; Kaur, S.; Jain, R.; Roy, N. Structure based design of novel inhibitors for histidinol dehydrogenase from Geotrichum candidum (2010), Bioorg. Med. Chem. Lett., 20, 3972-3976.
[Nunes 2011] Nunes, J.E.; Ducati, R.G.; Breda, A.; Rosado, L.A.; de Souza, B.M.; Palma, M.S.; Santos, D.S.; Basso, L.A. Molecular, kinetic, thermodynamic, and structural analyses of Mycobacterium tuberculosis hisD-encoded metal-dependent dimeric histidinol dehydrogenase (EC 1.1.1.23) (2011), Arch. Biochem. Biophys., 512, 143-153.
[Turtaut 2011] Turtaut, F.; Ouahrani-Bettache, S.; Montero, J.; Köhler, S.; Winum, J. Synthesis and biological evaluation of a new class of anti-brucella compounds targeting histidinol dehydrogenase: alpha-O-arylketones and alpha-S-arylketones derived from histidine (2011), MedChemComm, 2, 995-1000.
[Abdo 2011] Abdo, M.R.; Joseph, P.; Mortier, J.; Turtaut, F.; Montero, J.L.; Masereel, B.; Koehler, S.; Winum, J.Y. Anti-virulence strategy against Brucella suis: synthesis, biological evaluation and molecular modeling of selective histidinol dehydrogenase inhibitors (2011), Org. Biomol. Chem., 9, 3681-3690.
[D'Ambrosio 2014] D'Ambrosio, K.; Lopez, M.; Dathan, N.A.; Ouahrani-Bettache, S.; Koehler, S.; Ascione, G.; Monti, S.M.; Winum, J.Y.; De Simone, G. Structural basis for the rational design of new anti-Brucella agents: the crystal structure of the C366S mutant of L-histidinol dehydrogenase from Brucella suis (2014), Biochimie, 97, 114-120.
[Turtaut 2014] Turtaut, F.; Lopez, M.; Ouahrani-Bettache, S.; Koehler, S.; Winum, J.Y. Oxo- and thiooxo-imidazo[1,5-c]pyrimidine molecule library: beyond their interest in inhibition of Brucella suis histidinol dehydrogenase, a powerful protection tool in the synthesis of histidine analogues (2014), Bioorg. Med. Chem. Lett., 24, 5008-5010.
[Lunardi 2016] Lunardi, J.; Borges Martinelli, L.; Raupp, A.; Sacconi Nunes, J.; Rostirolla, D.; Saraiva Macdo Timmers, L.; Villela, A.; Pissinate, K.; Limberger, J.; Norberto De Souza, O.; Basso, L.; Santos, D.; Machado, P. Mycobacterium tuberculosis histidinol dehydrogenase: Biochemical characterization and inhibition studies (2016), RSC Adv., 6, 28406-28418.
[Koehler 2017] Koehler, S.; Dessolin, J.; Winum, J. Inhibitors of histidinol dehydrogenase (2017), Top. Med. Chem., 22, 35-46.
[Ruszkowski 2017] Ruszkowski, M.; Dauter, Z. Structures of Medicago truncatula L-histidinol dehydrogenase show rearrangements required for NAD+ binding and the cofactor positioned to accept a hydride (2017), Sci. Rep., 7, 10476 .